Organism: Homo sapiens
EC: 2.7.11.1
Location: Cytoplasm; Cytoplasm; cytoskeleton
General function: Involved in protein serine/threonine kinase activity
Specific function: Involved in the regulation of structural processes in differentiating and mature neuronal cells
Domains: Pkinase (PF00069), Pkinase_C (PF00433)

## Associated metabolites
Calcium; Magnesium; Adenosine triphosphate; ADP

## Gene Ontology
Function: catalytic activity; protein serine/threonine kinase activity; protein kinase activity; nucleoside binding; purine nucleoside binding; binding; adenyl nucleotide binding; adenyl ribonucleotide binding; atp binding; transferase activity; transferase activity, transferring phosphorus-containing groups; kinase activity
Process: metabolic process; phosphate metabolic process; protein amino acid phosphorylation; phosphorylation; cellular metabolic process; phosphorus metabolic process

## References
PMID 14702039, PMID 15489334, PMID 12168954, PMID 17344846, PMID 10231032, PMID 15067004, PMID 15037617

Protein: Serine/threonine-protein kinase 38-like (gene STK38L, UniProt Q9Y2H1, HMDBP01242, locus 12p11.23); also called NDR2 protein kinase, Nuclear Dbf2-related kinase 2